Organism: Homo sapiens
Source: CORUM
Cell line: HeLa cells
Purification: coimmunoprecipitation
Reference: PMID 21572394

Subunits (2):
- DHDDS (dehydrodolichyl diphosphate synthase subunit): Dehydrodolichyl diphosphate synthase complex subunit DHDDS
- NUS1 (NUS1 dehydrodolichyl diphosphate synthase subunit): Dehydrodolichyl diphosphate synthase complex subunit NUS1

Complex: DHDDS-NUS1 complex
Dolichol monophosphate (Dol-P) functions as an obligate glycosyl carrier lipid in protein glycosylation reactions. Nogo-B receptor (NUS1)as an essential component of the Dol-P biosynthetic machinery.
Functions: endoplasmic reticulum; protein glycosylation; cholesterol homeostasis; dolichyl monophosphate biosynthetic process
Disease: A Mutation on NgBR Causes Congenital Scoliosis, Severe Neurological Impairment, Refractory Epilepsy, Hearing Deficit, and Visual Impairment.
